EC 6.3.2.21: ubiquitin-calmodulin ligase (BRENDA)
Class: Ligases > Forming carbon-nitrogen bonds > Acid—amino-acid ligases (peptide synthases)
deleted. The reaction is performed by the sequential action of EC 6.2.1.45 (ubiquitin-activating enzyme E1), several ubiquitin transferases and finally by EC 2.3.2.27 [ubiquitin transferase RING E3 (calmodulin-selective)]